erp44 (ZFIN:ZDB-GENE-040426-1902)
Organism: Danio rerio
Type: Gene Ontology causal activity model

Annotated activities:
- erp44 acts causally upstream of or within heart development [mutant phenotype: PMID 25332179]
- erp44 acts causally upstream of or within regulation of cardiac muscle contraction by calcium ion signaling [mutant phenotype: PMID 25332179]